# ytcQ

Organism: Bacillus subtilis 168
Source: DBTBS 4.1

Genes
Genes Synonyms Direction Genome position Function COG ID
ytcQ
- 3085800..3087296 COG1653G

Operon evidence: Genome analysis; downstream genes are on the opposite strand
Reference: Lapidus A, et al. (1997), Genbank AF008220

Promoters

No Data

Terminator

Terminator sequence Absolute position Position from stop codon Free energy [kcal/mol] Downstream of
CAAAACGCGCAAGCGGTTTTGGGTTTTTTAC
     >>>    <<<
3085772..3085781
19..28
-7.9
ytcQ
